Interleukin-6 (gene IL6, UniProt P08505, HMDBP14617); also called IL-6, B-cell hybridoma growth factor, Interleukin HP-1

Organism: Mus musculus
Specific function: Cytokine with a wide variety of biological functions in immunity, tissue regeneration, and metabolism (Probable). Binds to IL6R, then the complex associates to the signaling subunit IL6ST/gp130 to trigger the intracellular IL6-signaling pathway (PubMed:8910279). The interaction with the membrane-bound IL6R and IL6ST stimulates 'classic signaling', whereas the binding of IL6 and soluble IL6R to IL6ST stimulates 'trans-signaling'. Alternatively, 'cluster signaling' occurs when membrane-bound IL6:IL6R complexes on transmitter cells activate IL6ST receptors on neighboring receiver cells (PubMed:27893700).IL6 is a potent inducer of the acute phase response. Rapid production of IL6 contributes to host defense during infection and tissue injury, but excessive IL6 synthesis is involved in disease pathology. In the innate immune response, is synthesized by myeloid cells, such as macrophages and dendritic cells, upon recognition of pathogens through toll-like receptors (TLRs) at the site of infection or tissue injury. In the adaptive immune response, is required for the differentiation of B-cells into immunoglolin-secreting cells (Probable). Plays a major role in the differentiation of CD4(+) T cell subsets. Essential factor for the development of T follicular helper (Tfh) cells that are required for the induction of germinal-center formation. Together with IL21, controls the early generation of Tfh cells and are critical for an effective antibody response to acute viral infection (PubMed:23045607). Required to drive naive CD4(+) T cells to the Th17 lineage, through 'cluster signaling' by dendritic cells (PubMed:16990136, PubMed:27893700). Also required for proliferation of myeloma cells and the survival of plasmablast cells (Probable).Acts as an essential factor in bone homeostasis and on vessels directly or indirectly by induction of VEGF, resulting in increased angiogenesis activity and vascular permeability. Induces, through 'trans-signaling' and synergistically with IL1B and TNF, the production of VEGF (PubMed:17075861). Involved in metabolic controls, is discharged into the bloodstream after muscle contraction increasing lipolysis and improving insulin resistance (PubMed:11786910). 'Trans-signaling' in central nervous system regulates energy and glucose homeostasis (PubMed:28402851). Mediates, through GLP-1, crosstalk between insulin-sensitive tissues, intestinal L cells and pancreatic islets to adapt to changes in insulin demand (PubMed:11113088). Also acts as a myokine (By similarity). Plays a protective role during liver injury, being required for maintenance of tissue regeneration (PubMed:11113088, PubMed:8910279). Also has a pivotal role in iron metabolism by regulating HAMP/hepcidin expression upon inflammation or bacterial infection (PubMed:15124018). Through activation of IL6ST-YAP-NOTCH pathway, induces inflammation-induced epithelial regeneration (By similarity).
Domains: IL6 (PF00489)

Associated metabolites
Hepcidin

Pathways
African trypanosomiasis (map05143); AGE-RAGE signaling pathway in diabetic complications (map04933); Alzheimer disease (map05010); Amoebiasis (map05146); Antifolate resistance (map01523); C-type lectin receptor signaling pathway (map04625); Cellular senescence (map04218); Chagas disease (map05142); Coronavirus disease - COVID-19 (map05171); Cytokine-cytokine receptor interaction (map04060); Cytosolic DNA-sensing pathway (map04623); EGFR tyrosine kinase inhibitor resistance (map01521); Epstein-Barr virus infection (map05169); FoxO signaling pathway (map04068); Graft-versus-host disease (map05332); Hematopoietic cell lineage (map04640); Hepatitis B (map05161); Herpes simplex virus 1 infection (map05168); HIF-1 signaling pathway (map04066); Human cytomegalovirus infection (map05163); Human T-cell leukemia virus 1 infection (map05166); Hypertrophic cardiomyopathy (map05410); IL-17 signaling pathway (map04657); Inflammatory bowel disease (map05321); Influenza A (map05164); Insulin resistance (map04931); Intestinal immune network for IgA production (map04672); JAK-STAT signaling pathway (map04630); Kaposi sarcoma-associated herpesvirus infection (map05167); Legionellosis (map05134); Lipid and atherosclerosis (map05417); Malaria (map05144); Measles (map05162); NOD-like receptor signaling pathway (map04621); Non-alcoholic fatty liver disease (map04932); Pathways of neurodegeneration - multiple diseases (map05022); Pertussis (map05133); PI3K-Akt signaling pathway (map04151); Prion disease (map05020); Rheumatoid arthritis (map05323); Salmonella infection (map05132); Th17 cell differentiation (map04659); TNF signaling pathway (map04668); Toll-like receptor signaling pathway (map04620); Transcriptional misregulation in cancer (map05202); Tuberculosis (map05152); Viral protein interaction with cytokine and cytokine receptor (map04061); Yersinia infection (map05135)

Gene Ontology
Biological process: response to drug; response to glucocorticoid stimulus; defense response to virus; response to antibiotic; response to cold; regulation of cell proliferation; positive regulation of cell proliferation; response to wounding; glucose homeostasis; regulation of apoptotic process; aging; germinal center B cell differentiation; T cell activation; positive regulation of apoptotic process; positive regulation of T cell proliferation; inflammatory response; positive regulation of nitric oxide biosynthetic process; cellular response to lipopolysaccharide; positive regulation of protein kinase B signaling cascade; negative regulation of cell proliferation; positive regulation of gene expression; muscle cell homeostasis; regulation of cell shape; response to amino acid stimulus; response to calcium ion; neuron projection development; positive regulation of transcription, DNA-dependent; cellular response to dexamethasone stimulus; cellular response to hydrogen peroxide; negative regulation of apoptotic process; acute-phase response; cellular response to tumor necrosis factor; response to insulin stimulus; negative regulation of bone resorption; cellular response to interleukin-1; positive regulation of ERK1 and ERK2 cascade; positive regulation of transcription from RNA polymerase II promoter; response to electrical stimulus; positive regulation of epithelial cell proliferation; regulation of insulin secretion; gene expression; negative regulation of cysteine-type endopeptidase activity involved in apoptotic process; positive regulation of sequence-specific DNA binding transcription factor activity; response to activity; cell redox homeostasis; positive regulation of DNA replication; positive regulation of neuron differentiation; cytokine-mediated signaling pathway; bone remodeling; wound healing; response to heat; endocrine pancreas development; positive regulation of smooth muscle cell proliferation; positive regulation vascular endothelial growth factor production; negative regulation of gluconeogenesis; positive regulation of protein import into nucleus; positive regulation of translation; positive regulation of neuron projection development; positive regulation of peptidyl-tyrosine phosphorylation; positive regulation of peptidyl-serine phosphorylation; response to yeast; negative regulation of protein kinase activity; response to caffeine; cellular response to estradiol stimulus; myeloid cell homeostasis; positive regulation of gliogenesis; branching involved in salivary gland morphogenesis; positive regulation of tumor necrosis factor production; positive regulation of chemokine production; positive regulation of cytokine production involved in inflammatory response; positive regulation of interleukin-1 beta production; positive regulation of interleukin-6 production; positive regulation of interleukin-10 production; positive regulation of interleukin-8 production; positive regulation of B cell activation; positive regulation of glial cell proliferation; defense response to protozoan; positive regulation of immunoglobulin production; positive regulation of MAPK cascade; positive regulation of osteoblast differentiation; response to auditory stimulus; negative regulation of chemokine production; positive regulation of epithelial to mesenchymal transition; interleukin-6-mediated signaling pathway; positive regulation of receptor signaling pathway via JAK-STAT; negative regulation of collagen biosynthetic process; regulation of glucagon secretion; positive regulation of acute inflammatory response; cellular response to virus; positive regulation of interleukin-17 production; positive regulation of tyrosine phosphorylation of STAT protein; cellular response to nutrient levels; negative regulation of hormone secretion; positive regulation of production of miRNAs involved in gene silencing by miRNA; cellular response to hepatocyte growth factor stimulus; cellular response to prolactin; epithelial cell proliferation involved in salivary gland morphogenesis; glucagon secretion; hepatic immune response; hepatocyte proliferation; liver regeneration; lymphocyte costimulation; negative regulation of interleukin-1-mediated signaling pathway; negative regulation of membrane potential; negative regulation of muscle organ development; negative regulation of neuron death; negative regulation of primary miRNA processing; neutrophil apoptotic process; positive regulation of apoptotic DNA fragmentation; positive regulation of cell proliferation in bone marrow; positive regulation of extracellular matrix disassembly; positive regulation of interleukin-21 production; positive regulation of leukocyte adhesion to vascular endothelial cell; positive regulation of receptor signaling pathway via STAT; positive regulation of T-helper 2 cell cytokine production; positive regulation of T-helper 2 cell differentiation; positive regulation of transmission of nerve impulse; regulation of circadian sleep/wake cycle, non-REM sleep; regulation of vascular endothelial growth factor production; T follicular helper cell differentiation; T-helper 17 cell lineage commitment; vascular endothelial growth factor production
Cellular component: cytoplasm; extracellular space; external side of plasma membrane; interleukin-6 receptor complex
Molecular function: receptor binding; growth factor activity; cytokine activity; interleukin-6 receptor binding

References
PMID 16141072, PMID 22037645, PMID 2965020, PMID 3263439, PMID 3262872, PMID 2243807, PMID 2106569, PMID 2563387, PMID 2948184, PMID 3262059, PMID 2302197, PMID 8910279, PMID 11113088, PMID 11786910, PMID 17075861, PMID 16990136, PMID 23045607, PMID 28402851, PMID 28265003, PMID 30995492